Inositol 1,3-bisphosphate (cpd02512) in ModelSEED biochemistry

formula C6H10O12P2, charge -4, mass 338.0; SMILES O=P([O-])([O-])O[C@@H]1[C@H](O)[C@H](OP(=O)([O-])[O-])[C@@H](O)[C@H](O)[C@H]1O; InChIKey PUVHMWJJTITUGO-FICORBCRSA-J

Synonyms: 1D-myo-inositol (1,3)-bisphosphate; 1D-myo-Inositol 1,3-bisphosphate; 1D-myo-inositol 1,3-bisphosphate; myo-inositol (1,3)-bisphosphate; D-myo-inositol (1,3)-bisphosphate; D-myo-Inositol 1,3-bisphosphate; I(1,3)P2; Ins(1,3)P2

KEGG C04062; MetaCyc D-MYO-INOSITOL-13-BISPHOSPHATE; ChEBI 83242; BiGG mi13p

Formed in:
- H2O + Inositol 1,3,4-trisphosphate <=> Phosphate + Inositol 1,3-bisphosphate (rxn21261, EC 3.1.3.66)
Consumed in:
- H2O + Inositol 1,3-bisphosphate => Phosphate + Inositol 1-phosphate (rxn02388, EC 3.1.3.64)